EC 2.5.1.3: thiamine phosphate synthase (BRENDA)
Reaction: 2-methyl-4-amino-5-hydroxymethylpyrimidine diphosphate + 4-methyl-5-(2-phosphono-oxyethyl)thiazole = diphosphate + thiamine phosphate
Class: Transferases > Transferring alkyl or aryl groups, other than methyl groups > Transferring alkyl or aryl groups, other than methyl groups (only sub-subclass identified to date)
Synonyms: 2-methyl-4-amino-5-hydroxymethylpyrimidinepyrophosphate:4-methyl-5-(2'-phosphoethyl)-thiazole 2-methyl-4-aminopyrimidine-5-methenyltransferase, hydroxyethylthiazole kinase/thiamine-phosphate pyrophosphorylase, PF0544, pyrophosphorylase, thiamin phosphate, SSO2532, TH16, THI6, thiamin monophosphate pyrophosphorylase, thiamin phosphate diphosphorylase, thiamin phosphate pyrophosphorylase, thiamin phosphate synthase, thiamin-phosphate pyrophosphorylase, thiamine monophosphate pyrophosphorylase, thiamine phosphate pyrophosphorylase, thiamine-phosphate diphosphorylase, thiamine-phosphate pyrophosphorylase, thiamine-phosphate synthase, thiaminephosphate pyrophosphorylase, ThiE, ThiL, ThiN protein, TM0723, TM1872, TMP pyrophosphorylase, TMP-PPase, TMPPase, TMPS, TPS, YjbQ
BRENDA pathways: vitamin B1 metabolism
MetaCyc pathways: thiamine diphosphate biosynthesis I (E. coli); thiamine diphosphate biosynthesis II (Bacillus); thiamine diphosphate biosynthesis III (Staphylococcus); thiamine diphosphate biosynthesis IV (eukaryotes); thiamine diphosphate salvage II; thiamine diphosphate salvage IV (yeast); thiamine phosphate formation from pyrithiamine and oxythiamine (yeast)
KEGG pathways: Thiamine metabolism

Protein:
- Saccharomyces cerevisiae, Escherichia coli, Bacillus subtilis, Avena sativa, Pisum sativum, Vicia faba, Zea mays, [Candida] glabrata, Mycobacterium tuberculosis, Escherichia coli B0013 [Camiener 1960, Leder 1961, Kayama 1973, Reddick 2001, Nosaka 1994, Golda 2004, Karunakaran 2006, Morett 2008, Kowalska 2008, Paul 2010, Saab-Rincon 2012, Khare 2011, Tian 2016]
- K12, strain PT-R1; Escherichia coli [Kawasaki 1979]
- bifunctional enzyme with hydroxyethylthiazole kinase and thiamine-phosphate pyrophosphorylase activity; Brassica napus [Kim 1998]
- ecotype Landsberg erecta; Arabidopsis thaliana [Ajjawi 2007]
- mutant resistant to 2-amino-4-methyl-5-beta-hydroxyethylthiazole, an antimetabolite of 4-methyl-5-beta-hydroxyethylthiazole, deficient in activity of both EC 2.5.1.3 and EC 2.7.1.50; IFO 10483; bifunctional enzyme with hydroxyethylthiazole kinase and thiamine-phosphate pyrophosphorylase activity; Saccharomyces cerevisiae [Kawasaki 1993]
- bth1 (Q2UVH9) (isoform Thi3, bifunctional phosphomethylpyrimidine kinase/thiamin-phosphate diphosphorylase); Zea mays [Rapala-Kozik 2007]
- Pcal_0240 (A3MSR0); Pyrobaculum calidifontis, Pyrobaculum calidifontis JCM 11548 [Hayashi 2014]
- PF0544 (Q8U3C6); Pyrococcus furiosus [Morett 2008]
- SSO2532 (Q97VS8); Saccharolobus solfataricus, Saccharolobus solfataricus P2 [Morett 2008]
- thiE (P39594); Bacillus subtilis, Bacillus subtilis 168 [Chiu 1999, Hazra 2011]
- TM_0723 (Q9WZI2), TM_1872 (Q9X2I5); Thermotoga maritima, Thermotoga maritima DSM 3109 [Morett 2008]

Reaction and mechanism:
- 4-amino-2-methyl-5-(diphosphomethyl)pyrimidine + 2-[(2R,5Z)-2-carboxy-4-methylthiazol-5(2H)-ylidene]ethyl phosphate = diphosphate + thiamine phosphate + CO2 (dissociative SN1 mechanism); Bacillus subtilis [Reddick 2001]

Natural substrates and products:
- 2-methyl-4-amino-5-diphosphomethylpyrimidine + 2-(4-methyl-1,3-thiazol-5-yl)ethyl phosphate -> diphosphate + ? (expression is negatively regulated by thiamin); Brassica napus [Kim 1998]
- 2-methyl-4-amino-5-diphosphomethylpyrimidine + 2-(4-methyl-1,3-thiazol-5-yl)ethyl phosphate -> diphosphate + ? (involved in biosynthesis of thiamine); Saccharomyces cerevisiae, Brassica napus [Camiener 1960, Nosaka 1994, Kim 1998]
- 2-methyl-4-amino-5-diphosphomethylpyrimidine + 2-(4-methyl-1,3-thiazol-5-yl)ethyl phosphate -> diphosphate + ? (the bifunctional enzyme hydroxyethylthiazole kinase/thiamine-phosphate pyrophosphorylase catalyzes two sequential steps in the synthesis of thiamin monophosphate from hydroxyethylthiazole); Saccharomyces cerevisiae [Kawasaki 1993]
- 2-methyl-4-amino-5-hydroxymethylpyrimidine diphosphate + (R,Z)-2-(2-carboxy-4-methylthiazol-5(2H)-ylidene)ethyl phosphate -> diphosphate + thiamine phosphate + CO2 (product: the enzyme catalyzes the tautomerization and decarboxylation of the intermediate (2R,5Z)-3-[(4-amino-2-methylpyrimidin-5-yl)methyl]-2-carboxy-4-methyl-5-[2-(phosphonooxy)ethylidene]-2,5-dihydro-1,3-thiazol-3-ium); Bacillus subtilis, Bacillus subtilis 168 [Hazra 2011]
- 2-methyl-4-amino-5-hydroxymethylpyrimidine diphosphate + 2-(2-carboxy-4-methylthiazol-5-yl)ethyl phosphate -> diphosphate + thiamine phosphate + CO2 (product: the enzyme catalyzes the decarboxylation of the intermediate 3-[(4-amino-2-methylpyrimidin-5-yl)methyl]-2-carboxy-4-methyl-5-[2-(phosphonooxy)ethyl]-1,3-thiazol-3-ium); Bacillus subtilis, Bacillus subtilis 168 [Hazra 2011]
- 2-methyl-4-amino-5-hydroxymethylpyrimidine diphosphate + 4-methyl-5-(2-phosphono-oxyethyl)-thiazole -> thiamine monophosphate + diphosphate (contributes significantly to the balance of thiamine compounds during seed germination); Vicia faba, Pisum sativum, Zea mays, Avena sativa [Golda 2004]
- 2-methyl-4-amino-5-hydroxymethylpyrimidine diphosphate + 4-methyl-5-(2-phosphono-oxyethyl)thiazole -> diphosphate + thiamine phosphate (thiamin biosynthesis); Pyrobaculum calidifontis, Pyrobaculum calidifontis JCM 11548 [Hayashi 2014]

Substrates and products:
- substrate 4-amino-5-hydroxymethyl-2-methylpyrimidine diphosphate cannot be replaced by 4-amino-5-hydroxymethyl-2-methylpyrimidine phosphate or 4-amino-5-hydroxymethyl-2-methylpyrimidine, nor substrate 4-methyl-5-(2-hydroxyethyl)thiazole phosphate by 4-methyl-5-(2-hydroxyethyl)thiazole; Zea mays [Rapala-Kozik 2007]
- the N-terminal domain of the bifunctional enzyme THI6 catalyzes the ligation of the thiamin thiazole and pyrimidine moieties to form thiamine phosphate, and the C-terminal domain catalyzes the phosphorylation of 4-methyl-5-hydroxyethylthiazole in a salvage pathway. Adenosine diphospho-5beta-ethyl-4-methylthiazole-2-carboxylic acid is not a substrate; [Candida] glabrata [Paul 2010]
- the condensation of 5-(2-hydroxyethyl)-4-methylthiazole phosphate and 4-amino-5-hydroxymethyl-2-methylpyrimidine diphosphate into thiamine monophosphate is catalyzed by the bifunctional TMP diphosphorylase/HET kinase encoded by the THI6 gene; Saccharomyces cerevisiae [Kowalska 2008]
- 2-methyl-4-amino-5-hydroxymethylpyrimidine diphosphate + 4-methyl-5-(2-phosphono-oxyethyl)-thiazole -> ? (very low activity, almost 400-fold lower than the activity shown by the thiE-encoded thiamine-phosphate diphosphatase of Escherichia coli); Escherichia coli [Morett 2008]
- 2-methyl-4-amino-5-hydroxymethylpyrimidine diphosphate + 4-methyl-5-(2-phosphono-oxyethyl)-thiazole -> thiamine monophosphate + diphosphate; Saccharomyces cerevisiae, Escherichia coli, Bacillus subtilis, Brassica napus, Vicia faba, Pisum sativum, Zea mays, Avena sativa, Arabidopsis thaliana [Camiener 1960, Kawasaki 1993, Leder 1961, Kayama 1973, Kawasaki 1979, Reddick 2001, Nosaka 1994, Kim 1998, Chiu 1999, Golda 2004, Ajjawi 2007, Karunakaran 2006]
- 2-methyl-4-amino-5-hydroxymethylpyrimidine diphosphate + 4-methyl-5-(2-phosphono-oxyethyl)-thiazole -> thiamine phosphate + diphosphate; [Candida] glabrata, Mycobacterium tuberculosis [Paul 2010, Khare 2011]
- 2-methyl-4-amino-5-hydroxymethylpyrimidine diphosphate + 4-methyl-5-(2-phosphono-oxyethyl)-thiazole <=> thiamine monophosphate + diphosphate; Saccharomyces cerevisiae [Leder 1961]
- 2-methyl-4-amino-5-hydroxymethylpyrimidine diphosphate + 4-methyl-5-(2-phosphono-oxyethyl)thiazole -> diphosphate + thiamine phosphate; Pyrobaculum calidifontis, Pyrobaculum calidifontis JCM 11548 [Hayashi 2014]
- 2-methyl-4-amino-5-hydroxymethylpyrimidine diphosphate + 4-methyl-5-beta-hydroxyethylthiazole phosphate -> thiamine phosphate + diphosphate; Escherichia coli [Saab-Rincon 2012]
- 4-amino-5-(hydroxymethyl)-2-(trifluoromethyl)pyrimidine diphosphate + 4-methyl-5-(2-phosphono-oxyethyl)-thiazole -> ? (poor substrate); Bacillus subtilis [Reddick 2001]
- 4-amino-5-(hydroxymethyl)-2-methoxypyrimidine diphosphate + 4-methyl-5-(2-phosphono-oxyethyl)-thiazole -> ? (good substrate); Bacillus subtilis [Reddick 2001]
- 4-amino-5-hydroxymethyl-2-methylpyrimidine diphosphate + 4-methyl-5-(2-hydroxyethyl)thiazole phosphate -> thiamine monophosphate + diphosphate + phosphate; Zea mays [Rapala-Kozik 2007]

Metals and ions:
- Ca2+ (stimulates, 20% as effective as Mg2+); Escherichia coli [Kayama 1973, Kawasaki 1979]
- Co2+ (stimulates, 20% as effective as Mg2+); Escherichia coli [Kayama 1973, Kawasaki 1979]
- Mg2+ (1 mM, 3-6fold stimulation); Saccharomyces cerevisiae [Leder 1961]
- Mg2+ (Km: 0.063 mM); Escherichia coli [Kayama 1973, Kawasaki 1979]
- Mg2+ (an absolute requirement of Mg2+ for the activity is replaced to some extent by Co2+, Ca2+ or Zn2+. When Mg2+ is replaced by Mn2+, Ni2+ or Fe2+, however, the activity is much lower or not detected); Pyrobaculum calidifontis [Hayashi 2014]
- Mg2+ (contains Mg2+); [Candida] glabrata [Paul 2010]
- Mg2+ (most effective at 6 mM); Escherichia coli [Kayama 1973, Kawasaki 1979]
- Mg2+ (required); Saccharomyces cerevisiae, Escherichia coli, Zea mays [Camiener 1960, Kawasaki 1993, Leder 1961, Kayama 1973, Kawasaki 1979, Rapala-Kozik 2007]
- Mn2+ (half as effective as Mg2+); Saccharomyces cerevisiae [Leder 1961]
- Mn2+ (stimulates, at 6 mM equally effective as Mg2+); Escherichia coli [Kayama 1973, Kawasaki 1979]
- Zn2+ (stimulates, 20% as effective as Mg2+); Escherichia coli [Kayama 1973, Kawasaki 1979]

Inhibitors (-):
- 2-methyl-4-amino-5-hydroxymethylpyrimidine (0.1 mM, 6.3% inhibition); Pyrobaculum calidifontis [Hayashi 2014]
- 2-methyl-4-amino-5-hydroxymethylpyrimidine phosphate (0.1 mM, 18.2% inhibition); Pyrobaculum calidifontis [Hayashi 2014]
- 3-benzylsulfanyl-phenanthro[9,10-e][1,2,4]triazine (IC50 of 0.1 mg/ml); Mycobacterium tuberculosis [Khare 2011]
- 4-[[(2-hydroxy-5-nitrophenyl)methylidene]amino]-5-methyl-2-(propan-2-yl)phenol (IC50 of 0.034 mg/ml); Mycobacterium tuberculosis [Khare 2011]
- 4-amino-5-hydroxymethyl-2-methylpyrimidine diphosphate (uncompetitive); Zea mays [Rapala-Kozik 2007]
- 5-(2-hydroxyethyl)-4-methylthiazole (0.1 mM, 12.3% inhibition); Pyrobaculum calidifontis [Hayashi 2014]
- 7-[[4-chloro-6-(diethylamino)-s-triazin-2-yl]amino]-3-phenyl-coumarin (IC50 of more than 0.1 mg/ml); Mycobacterium tuberculosis [Khare 2011]
- acetyl phosphate (0.5 mM, 50% inhibition, uncompetitive with respect to both substrates); Escherichia coli [Kayama 1973]
- acetyl phosphate (4 mM, 82.8% inhibition); Escherichia coli [Kawasaki 1979]
- ADP; Escherichia coli [Kayama 1973]
- ADP (4 mM, 42.4% inhibition); Escherichia coli [Kawasaki 1979]
- ATP (0.1 mM, 12.8% inhibition); Pyrobaculum calidifontis [Hayashi 2014]
- ATP (4 mM, 64.7% inhibition); Escherichia coli [Kawasaki 1979]
- ATP (uncompetitive); Zea mays [Rapala-Kozik 2007]
- ATP (uncompetitive with respect to both substrates); Escherichia coli [Kayama 1973]
- CTP; Escherichia coli [Kayama 1973]
- CTP (4 mM, 58.7% inhibition); Escherichia coli [Kawasaki 1979]
- diphosphate; Saccharomyces cerevisiae, Escherichia coli [Leder 1961, Kayama 1973]
- diphosphate (0.05 mM, 50% inhibition); Escherichia coli [Kawasaki 1979]
- diphosphate (0.1 mM, 66% inhibition); Pyrobaculum calidifontis [Hayashi 2014]
- GTP; Escherichia coli [Kayama 1973]
- GTP (4 mM, 76.7% inhibition); Escherichia coli [Kawasaki 1979]
- PCMB (0.01 mM, 98.5% inhibition, inhibition prevented by addition of 2-mercaptoethanol in 10fold molar excess); Saccharomyces cerevisiae [Kawasaki 1993]
- phosphocreatine; Escherichia coli [Kayama 1973]
- phosphocreatine (4 mM, 63.8% inhibition); Escherichia coli [Kawasaki 1979]
- phosphoenolpyruvate; Escherichia coli [Kayama 1973]
- phosphoenolpyruvate (4 mM, 31.1% inhibition); Escherichia coli [Kawasaki 1979]
- thiamin (0.1 mM, 17.3% inhibition); Pyrobaculum calidifontis [Hayashi 2014]
- thiamin phosphate (0.1 mM, 59% inhibition); Pyrobaculum calidifontis [Hayashi 2014]
- UTP; Escherichia coli [Kayama 1973]
- UTP (4 mM, 71.6% inhibition); Escherichia coli [Kawasaki 1979]

Ki:
- 0.0034 mM for ATP; Zea mays [Rapala-Kozik 2007]
- 0.0148 mM for 4-amino-5-hydroxymethyl-2-methylpyrimidine diphosphate (37°C, pH 8.0); Zea mays [Rapala-Kozik 2007]

KM:
- 0.0004 mM for 2-(4-methyl-1,3-thiazol-5-yl)ethyl phosphate; Escherichia coli [Kayama 1973, Kawasaki 1979]
- 0.0007 mM for 2-methyl-4-amino-5-hydroxymethylpyrimidine diphosphate (wild type enzyme, in buffer containing 50 mM phosphate and 10 mM MgSO4, at pH 8.0 and 37°C); Escherichia coli [Saab-Rincon 2012]
- 0.00085 mM for 2-methyl-4-amino-5-hydroxymethylpyrimidine diphosphate; Escherichia coli [Kayama 1973, Kawasaki 1979]
- 0.001 mM for 2-methyl-4-amino-5-hydroxymethylpyrimidine diphosphate (pH 9.2, 37°C); Saccharomyces cerevisiae [Leder 1961]
- 0.0012 mM for 4-methyl-5-beta-hydroxyethylthiazole phosphate (wild type enzyme, in buffer containing 50 mM phosphate and 10 mM MgSO4, at pH 8.0 and 37°C); Escherichia coli [Saab-Rincon 2012]
- 0.007 mM for 2-(4-methyl-1,3-thiazol-5-yl)ethyl phosphate (pH 9.2, 37°C); Saccharomyces cerevisiae [Leder 1961]
- 0.0085 mM for 4-methyl-5-(2-hydroxyethyl)thiazole phosphate; Zea mays [Rapala-Kozik 2007]
- 0.0128 mM for 4-amino-5-hydroxymethyl-2-methylpyrimidine diphosphate (37°C, pH 8.0); Zea mays [Rapala-Kozik 2007]

Specific activity:
- specific activity of 2.1 nmol thiamin phosphate formed/mg min; Pyrobaculum calidifontis [Hayashi 2014]
- 0.05 µmol/min/mg (37°C, pH 8.0, presence of ATP); Zea mays [Rapala-Kozik 2007]
- 0.065 µmol/min/mg; Escherichia coli [Kayama 1973, Kawasaki 1979]
- 0.269 µmol/min/mg; Saccharomyces cerevisiae [Kawasaki 1993]
- 0.52 µmol/min/mg (37°C, pH 8.0); Zea mays [Rapala-Kozik 2007]
- 0.7 µmol/min/mg (wild type enzyme, in buffer containing 50 mM phosphate and 10 mM MgSO4, at pH 8.0 and 37°C); Escherichia coli [Saab-Rincon 2012]
- 2.46 µmol/min/mg (37°C, pH 8.0, presence of Mg2+); Zea mays [Rapala-Kozik 2007]

Function:
- malfunction (gene disruption yields a thiamin auxotrophic mutant); Escherichia coli [Tian 2016]

Localisation:
- chloroplast; Arabidopsis thaliana [Ajjawi 2007]

Source tissue:
- seed; Zea mays, Avena sativa [Golda 2004]
- seed (2.5fold increase of activity over the resting cell level between the first and second day of germination); Pisum sativum [Golda 2004]
- seed (5fold increase of activity over the resting cell level between the first and second day of germination); Vicia faba [Golda 2004]
- seedling; Arabidopsis thaliana [Ajjawi 2007]
- sprout (progressive increase of activity towards the end of the 6-day germination period, 5fold); Avena sativa [Golda 2004]
- sprout (progressive increase of activity towards the end of the 6-day germination period, 7fold); Zea mays [Golda 2004]

Variants:
- in enzyme deletion mutant, no growth difference is observed when compared to the wild-type strain; Escherichia coli [Morett 2008]
- H341L (no activity); Pyrobaculum calidifontis [Hayashi 2014]
- M134K (phosphomethylpyrimidine kinase activity similar to wild-type, thiamin-phosphate diphosphorylase activity almost completely abolished); Zea mays [Rapala-Kozik 2007]
- M134K/T472D (83-97% residual phosphomethylpyrimidine kinase activity, 19-32% residual thiamin-phosphate diphosphorylase activity); Zea mays [Rapala-Kozik 2007]
- Q373L (phosphomethylpyrimidine kinase activity similar to wild-type, 64-75% residual thiamin-phosphate diphosphorylase activity); Zea mays [Rapala-Kozik 2007]
- Q98L (phosphomethylpyrimidine kinase activity similar to wild-type, thiamin-phosphate diphosphorylase activity almost completely abolished); Zea mays [Rapala-Kozik 2007]
- Q98L/Q373L (phosphomethylpyrimidine kinase activity similar to wild-type, 7-13% residual thiamin-phosphate diphosphorylase activity); Zea mays [Rapala-Kozik 2007]
- R320M (activity is 1% compared to wild-type enzyme); Pyrobaculum calidifontis [Hayashi 2014]
- S444A (almost complete loss of phosphomethylpyrimidine kinase activity, 80-91% residual thiamin-phosphate diphosphorylase activity); Zea mays [Rapala-Kozik 2007]
- T472D (phosphomethylpyrimidine kinase activity similar to wild-type, 46-54% residual thiamin-phosphate diphosphorylase activity); Zea mays [Rapala-Kozik 2007]

Subunits:
- the activities of bifunctional phosphomethylpyrimidine kinase/thiamin-phosphate diphosphorylase are located in two distinct, N-terminal kinase and C-terminal synthase, domains; Zea mays [Rapala-Kozik 2007]
- x * 29000, SDS-PAGE; Mycobacterium tuberculosis [Khare 2011]
- x * 58058, calculation from nucleotide sequence; Saccharomyces cerevisiae [Nosaka 1994]
- dimer (2 * 57800, calculated, 2 * 55000, SDS-PAGE); Zea mays [Rapala-Kozik 2007]
- homohexamer; [Candida] glabrata [Paul 2010]
- homooctamer (8 * 60000 Da); Saccharomyces cerevisiae [Kowalska 2008]
- octamer (8 * 60000, SDS-PAGE, hydroxyethylthiazole kinase is a bifunctional enzyme with thiamine-phosphate pyrophosphorylase activity); Saccharomyces cerevisiae [Kawasaki 1993]

Molecular weight:
- 17000 Da (gel filtration); Escherichia coli [Kayama 1973, Kawasaki 1979]
- 29000 Da (x * 29000, SDS-PAGE); Mycobacterium tuberculosis [Khare 2011]
- 470000 Da (hydroxyethylthiazole kinase is a bifunctional enzyme with thiamine-phosphate pyrophosphorylase activity, gel filtration); Saccharomyces cerevisiae [Kawasaki 1993]
- 55000 Da (2 * 57800, calculated, 2 * 55000, SDS-PAGE); Zea mays [Rapala-Kozik 2007]
- 57800 Da (2 * 57800, calculated, 2 * 55000, SDS-PAGE); Zea mays [Rapala-Kozik 2007]
- 58058 Da (x * 58058, calculation from nucleotide sequence); Saccharomyces cerevisiae [Nosaka 1994]
- 60000 Da (8 * 60000 Da); Saccharomyces cerevisiae [Kowalska 2008]
- 60000 Da (8 * 60000, SDS-PAGE, hydroxyethylthiazole kinase is a bifunctional enzyme with thiamine-phosphate pyrophosphorylase activity); Saccharomyces cerevisiae [Kawasaki 1993]
- 95000 Da (gel filtration); Zea mays [Rapala-Kozik 2007]

pH optimum:
- 7.5 (assay at); Pyrobaculum calidifontis [Hayashi 2014]
- 8.5; Escherichia coli, Pyrobaculum calidifontis [Kayama 1973, Hayashi 2014]
- 9.1; Saccharomyces cerevisiae [Kawasaki 1993]
- 9.2; Saccharomyces cerevisiae [Leder 1961]

pH range:
- 7-9.1 (pH 7.0: about 30% of maximal activity, pH 9.1: optimum); Saccharomyces cerevisiae [Kawasaki 1993]
- 7.5-8.5 (the optimum pH is pH 8.5, and the activity at pH 7.5 is about 60% of that at pH 8.5); Pyrobaculum calidifontis [Hayashi 2014]
- 7.7-10 (about 40% of activity maximum at pH 7.7 and pH 10.0); Saccharomyces cerevisiae [Leder 1961]

Temperature optimum:
- 100 °C (assay at); Pyrobaculum calidifontis [Hayashi 2014]
- 110 °C; Pyrobaculum calidifontis [Hayashi 2014]
- 40 °C; Escherichia coli [Kayama 1973, Kawasaki 1979]

Temperature range:
- 80-120 °C (activity increases with an increase in temperature from 80°C to 120°C, and the highest activity is observed around 110°C. The activity at 100°C is about 75% of the highest activity); Pyrobaculum calidifontis [Hayashi 2014]

pI:
- 8.5 (calculated); Zea mays [Rapala-Kozik 2007]

Thermal stability:
- addition of 0.5 M NaCl to the enzyme solution does not improve the thermostability; Pyrobaculum calidifontis [Hayashi 2014]
- 100 °C (5 min, 20% loss of activity. 15 min, 50% loss of activity. 2 h, 90% loss of activity); Pyrobaculum calidifontis [Hayashi 2014]
- 21 °C (room temperature, completely inactivated overnight); Saccharomyces cerevisiae [Leder 1961]
- 45 °C (5 min, without addition of both substrates, completely inactivated); Escherichia coli [Kayama 1973, Kawasaki 1979]

Storage:
- -15°C, 6 months, less than 10% loss of activity; Saccharomyces cerevisiae [Leder 1961]
- -20°C, stable for several months; Escherichia coli [Kayama 1973, Kawasaki 1979]
- -80°C, about 64.4% loss of activity after 1 month; Saccharomyces cerevisiae [Kawasaki 1993]

Crystal structure:
- hanging-drop vapor diffusion, crystal structure at 1.25 A resolution; Bacillus subtilis [Chiu 1999]
- unliganded and in complex with substrates and products, hanging drop vapor diffusion method, using 0.1 M HEPES (pH 7.5), 0.2-0.25 M MgCl2, and 25-32% PEG400, at 4°C; [Candida] glabrata [Paul 2010]

Cloning:
- bifunctional enzyme with hydroxyethylthiazole kinase and thiamine-phosphate pyrophosphorylase activity; Saccharomyces cerevisiae [Nosaka 1994]
- bifunctional enzyme with hydroxyethylthiazole kinase and thiamine-phosphate pyrophosphorylase activity, expression in Escherichia coli; Brassica napus [Kim 1998]
- expressed in DELTAthiE-Escherichia coli cells; Escherichia coli [Saab-Rincon 2012]
- expressed in Escherichia coli; Arabidopsis thaliana, Mycobacterium tuberculosis [Ajjawi 2007, Khare 2011]
- expressed in Escherichia coli BL21(DE3) cells; [Candida] glabrata [Paul 2010]
- expression in Escherichia coli; Zea mays, Escherichia coli, Pyrobaculum calidifontis [Rapala-Kozik 2007, Morett 2008, Hayashi 2014]
- overexpression of YjbQ complements the thiamin auxotrophy of the Escherichia coli MC1061DELTAthiE strain, in spite of their thiamine phosphate synthase activity being several orders of magnitude lower than that of the thiE-coded enzyme; Pyrococcus furiosus, Thermotoga maritima, Saccharolobus solfataricus [Morett 2008]

Purification:
- bifunctional enzyme with hydroxyethylthiazole kinase and thiamine-phosphate pyrophosphorylase activity; Saccharomyces cerevisiae [Kawasaki 1993]
- enzyme is purified and characterised: The two activities of the purified protein (EC 2.5.1.3 and EC 2.7.1.50, respectively) are inseparable, though their pH optima differ; Saccharomyces cerevisiae [Kowalska 2008]
- from E. coli overexpression strain; Bacillus subtilis [Reddick 2001]
- Ni-NTA column chromatography; [Candida] glabrata [Paul 2010]
- strep - tactin column chromatography; Mycobacterium tuberculosis [Khare 2011]

Names used:
- hydroxyethylthiazole kinase/thiamine-phosphate pyrophosphorylase (bifunctional enzyme with hydroxyethylthiazole kinase and thiamine-phosphate pyrophosphorylase activity); Saccharomyces cerevisiae [Kawasaki 1993]
- PF0544 (locus name); Pyrococcus furiosus [Morett 2008]
- SSO2532 (locus name); Saccharolobus solfataricus [Morett 2008]
- TH16; Saccharomyces cerevisiae [Kowalska 2008]
- THI6 (bifunctional enzyme); [Candida] glabrata [Paul 2010]
- thiamin monophosphate pyrophosphorylase; Arabidopsis thaliana [Ajjawi 2007]
- thiamin phosphate diphosphorylase (bifunctional TMP diphosphorylase/HET kinase enzyme); Saccharomyces cerevisiae [Kowalska 2008]
- thiamin phosphate synthase; Pyrococcus furiosus, Thermotoga maritima, Saccharolobus solfataricus, [Candida] glabrata, Escherichia coli, Mycobacterium tuberculosis, Pyrobaculum calidifontis [Morett 2008, Paul 2010, Saab-Rincon 2012, Khare 2011, Hayashi 2014]
- thiamine phosphate synthase; Escherichia coli [Tian 2016]
- ThiE; Escherichia coli [Saab-Rincon 2012, Tian 2016]
- ThiL; Escherichia coli [Karunakaran 2006]
- ThiN protein; Pyrobaculum calidifontis [Hayashi 2014]
- TM0723 (locus name); Thermotoga maritima [Morett 2008]
- TM1872 (locus name); Thermotoga maritima [Morett 2008]
- TMPPase; Arabidopsis thaliana [Ajjawi 2007]
- TMPS; Vicia faba, Pisum sativum, Zea mays, Avena sativa [Golda 2004]
- TPS; [Candida] glabrata, Escherichia coli, Mycobacterium tuberculosis [Paul 2010, Saab-Rincon 2012, Khare 2011]
- YjbQ; Pyrococcus furiosus, Thermotoga maritima, Saccharolobus solfataricus [Morett 2008]

References:
[Camiener 1960] Camiener, G.W.; Brown, G.M. The biosynthesis of thiamine. 2. Fractionation of enzyme system and identification of thiazole monophosphate and thiamine monophosphate as intermediates (1960), J. Biol. Chem., 235, 2411-2417.
[Kawasaki 1993] Kawasaki, Y. Copurification of hydroxyethylthiazole kinase and thiamine-phosphate pyrophosphorylase of Saccharomyces cerevisiae: characterization of hydroxyethylthiazole kinase as a bifunctional enzyme in the thiamine biosynthetic pathway (1993), J. Bacteriol., 175, 5153-5158.
[Leder 1961] Leder, I.G. The enzymatic synthesis of thiamine monophosphate (1961), J. Biol. Chem., 236, 3066-3071.
[Kayama 1973] Kayama, Y.; Kawasaki, T. Purification and properties of thiaminephosphate pyrophosphorylase of Escherichia coli (1973), Arch. Biochem. Biophys., 158, 242-248.
[Kawasaki 1979] Kawasaki, T. Thiamine phosphate pyrophosphorylase (1979), Methods Enzymol., 62, 69-73.
[Reddick 2001] Reddick, J.J.; Nicewonger, R.; Begley, T.P. Mechanistic studies on thiamin phosphate synthase: evidence for a dissociative mechanism (2001), Biochemistry, 40, 10095-10102.
[Nosaka 1994] Nosaka, K.; Nishimura, H.; Kawasaki, Y.; Tsujihara, T.; Iwashima, A. Isolation and characterization of the THI6 gene encoding a bifunctional thiamin-phosphate pyrophosphorylase/hydroxyethylthiazole kinase from Saccharomyces cerevisiae (1994), J. Biol. Chem., 269, 30510-30516.
[Kim 1998] Kim, Y.S.; Nosaka, K.; Downs, D.M.; Kwak, J.M.; Park, D.; Chung, I.K.; Nam, H.G. A Brassica cDNA clone encoding a bifunctional hydroxymethylpyrimidine kinase/thiamin-phosphate pyrophosphorylase involved in thiamin biosynthesis (1998), Plant Mol. Biol., 37, 955-966.
[Chiu 1999] Chiu, H.J.; Reddick, J.J.; Begley, T.P.; Ealick, S.E. Crystal structure of thiamin phosphate synthase from Bacillus subtilis at 1.25 A resolution (1999), Biochemistry, 38, 6460-6470.
[Golda 2004] Golda, A.; Szyniarowski, P.; Ostrowska, K.; Kozik, A.; Rapala-Kozik, M. Thiamine binding and metabolism in germinating seeds of selected cereals and legumes (2004), Plant Physiol. Biochem., 42, 187-195.
[Ajjawi 2007] Ajjawi, I.; Tsegaye, Y.; Shintani, D. Determination of the genetic, molecular, and biochemical basis of the Arabidopsis thaliana thiamin auxotroph th1 (2007), Arch. Biochem. Biophys., 459, 107-114.
[Rapala-Kozik 2007] Rapala-Kozik, M.; Olczak, M.; Ostrowska, K.; Starosta, A.; Kozik, A. Molecular characterization of thi3 gene involved in thiamine biosynthesis in Zea mays: cDNA sequence and enzymatic and structural properties of recombinant bifunctional protein with 4-amino-5-hydroxymethyl-2-methylpyrimidine (phosphate) kinase and thiamin (2007), Biochem. J., 408, 149-159.
[Karunakaran 2006] Karunakaran, R.; Ebert, K.; Harvey, S.; Leonard, M.E.; Ramachandran, V.; Poole, P.S. Thiamine is synthesized by a salvage pathway in Rhizobium leguminosarum bv. viciae strain 3841 (2006), J. Bacteriol., 188, 6661-6668.
[Morett 2008] Morett, E.; Saab-Rincon, G.; Olvera, L.; Olvera, M.; Flores, H.; Grande, R. Sensitive genome-wide screen for low secondary enzymatic activities: the YjbQ family shows thiamin phosphate synthase activity (2008), J. Mol. Biol., 376, 839-853.
[Kowalska 2008] Kowalska, E.; Kozik, A. The genes and enzymes involved in the biosynthesis of thiamin and thiamin diphosphate in yeasts (2008), Cell. Mol. Biol. Lett., 13, 271-282.
[Hazra 2011] Hazra, A.B.; Han, Y.; Chatterjee, A.; Zhang, Y.; Lai, R.Y.; Ealick, S.E.; Begley, T.P. A missing enzyme in thiamin thiazole biosynthesis: identification of TenI as a thiazole tautomerase (2011), J. Am. Chem. Soc., 133, 9311-9319.
[Paul 2010] Paul, D.; Chatterjee, A.; Begley, T.P.; Ealick, S.E. Domain organization in Candida glabrata THI6, a bifunctional enzyme required for thiamin biosynthesis in eukaryotes (2010), Biochemistry, 49, 9922-9934.
[Saab-Rincon 2012] Saab-Rincon, G.; Olvera, L.; Olvera, M.; Rudino-Pinera, E.; Benites, E.; Soberon, X.; Morett, E. Evolutionary walk between (beta/alpha)8 barrels: catalytic migration from triosephosphate isomerase to thiamin phosphate synthase (2012), J. Mol. Biol., 416, 255-270.
[Khare 2011] Khare, G.; Kar, R.; Tyagi, A.K. Identification of inhibitors against Mycobacterium tuberculosis thiamin phosphate synthase, an important target for the development of anti-TB drugs (2011), PLoS ONE, 6, e22441.
[Hayashi 2014] Hayashi, M.; Kobayashi, K.; Esaki, H.; Konno, H.; Akaji, K.; Tazuya, K.; Yamada, K.; Nakabayashi, T.; Nosaka, K. Enzymatic and structural characterization of an archaeal thiamin phosphate synthase (2014), Biochim. Biophys. Acta, 1844, 803-809.
[Tian 2016] Tian, K.; Niu, D.; Liu, X.; Prior, B.A.; Zhou, L.; Lu, F.; Singh, S.; Wang, Z. Limitation of thiamine pyrophosphate supply to growing Escherichia coli switches metabolism to efficient D-lactate formation (2016), Biotechnol. Bioeng., 113, 182-188.